Pathway: UMP biosynthesis via salvage pathway
Organism: Streptococcus thermophilus (strain ATCC BAA-491 / LMD-9)

Class: Pyrimidine metabolism

Sub-pathway: UMP from uracil
Step 1 of 1: Uracil phosphoribosyltransferase, gene upp (STER_0394), UniProt Q03M79, EC 2.4.2.9
  UMP + diphosphate = 5-phospho-alpha-D-ribose 1-diphosphate + uracil [RHEA:13017]
  Cofactors: Mg(2+)
  Regulation: Allosterically activated by GTP.
  Function: Catalyzes the conversion of uracil and 5-phospho-alpha-D-ribose 1-diphosphate (PRPP) to UMP and diphosphate.
  Evidence for the pathway: by sequence model

Sub-pathway: UMP from uridine
Step 1 of 1: Uridine kinase, gene udk (STER_1238), UniProt Q03K46, EC 2.7.1.48
  uridine + ATP = UMP + ADP + H(+) [RHEA:16825]
  cytidine + ATP = CMP + ADP + H(+) [RHEA:24674]
  Location: Cytoplasm
  Evidence for the pathway: by sequence model
